EC 3.1.26.5: ribonuclease P (BRENDA) (part 13 of 16)
Reaction: endonucleolytic cleavage of RNA, removing 5'-extranucleotides from tRNA precursor

pH optimum:
- 5.5 (assay at); Escherichia coli [Christian 2002a]
- 5.5-9.5; Escherichia coli [Altman 1989a, Cech 1986, Guerrier-Takada 1986]
- 6 (assay at); Bacillus subtilis, Aquifex aeolicus [Christian 2002b, Koutmou 2011, Goessringer 2012]
- 6.1 (assay at); Pyrococcus furiosus [Sinapah 2011]
- 6.5-8.5; Aspergillus nidulans [Lee 1996]
- 7 (assay at); Bacillus subtilis, Escherichia coli, Arabidopsis thaliana [Hansen 2001, Walczyk 2016a]
- 7-7.4 (assay at); Escherichia coli [Bai 2012]
- 7.4; Mycobacterium tuberculosis [Singh 2016]
- 7.4 (assay at); Trypanosoma brucei, Thermus thermophilus, Homo sapiens [Salavati 2001, Goessringer 2012, Jiang 2012]
- 7.4-7.5 (assay at); Escherichia coli [Goessringer 2012]
- 7.5; Saccharolobus solfataricus, Homo sapiens, Thermotoga maritima [Darr 1990, Vourekas 2009, Paul 2001b]
- 7.5 (assay at); Ostreococcus tauri, Homo sapiens, Pyrobaculum aerophilum, Methanothermobacter thermautotrophicus, Pyrococcus furiosus, Methanocaldococcus jannaschii, Triticum aestivum, Arabidopsis thaliana, Escherichia coli [Lai 2011, Reiner 2011, Lai 2010b, Chen 2010, Krehan 2012, Zeng 2012]
- 7.5 (recombinant holoenzyme); Thermotoga maritima [Paul 2001a]
- 7.6; Dictyostelium discoideum [Stathopoulos 1995]
- 7.6 (assay at); Escherichia coli, Dictyostelium discoideum, Pyrococcus horikoshii [Ando 2002, Stamatopoulou 2010, Kouzuma 2003, Gao 2017]
- 7.7-8.7; Homo sapiens [Doersen 1985]
- 7.8-8 (assay at); Bacillus subtilis, Saccharomyces cerevisiae, Arabidopsis thaliana [Howard 2013]
- 8; Escherichia coli [Robertson 1972, Koski 1976]
- 8 (assay at); Methanothermobacter thermautotrophicus, Methanocaldococcus jannaschii, Bacillus subtilis, Escherichia coli, Saccharomyces cerevisiae, Solanum tuberosum, Pyrococcus furiosus [Andrews 2001, Ando 2003, Thomas 2000b, Zahler 2003, Yandek 2013, Singh 2013, Lai 2014]
- 8 (broad optimum around pH 8.0); Homo sapiens [Koski 1976]
- 8-8.5; Schizosaccharomyces pombe [Kline 1981]

pH range:
- 5-9 (pH 5.0: about 50% of maximal activity, pH 9.0: about 60% of maximal activity); Mycobacterium tuberculosis [Singh 2016]
- 7-8.2 (pH 7.0: about 30% of maximal activity, pH 8.2: about 45% of maximal activity); Dictyostelium discoideum [Stathopoulos 1995]
- 7-9 (less than 50% of maximal activity at pH 7.0 and 9.0); Homo sapiens [Koski 1976]
- 7.4-8.5 (pH 7.4: about 50% of maximal activity, pH 8.0-8.5: optimum); Schizosaccharomyces pombe [Kline 1981]

Temperature optimum:
- optimal growth temperature of Thermotoga maritima is about 80°C; Thermotoga maritima [Paul 2001a]
- the deletion mutants show a slightly reduced optimal temperature compared to the wild-type enzyme; Pyrococcus horikoshii [Hara 2011]
- 25 °C (assay at); Arabidopsis thaliana [Gobert 2013]
- 28 °C (assay at); Trypanosoma brucei [Salavati 2001]
- 30 °C; Mycobacterium tuberculosis [Singh 2016]
- 30 °C (assay at); Saccharomyces cerevisiae [Thomas 2000b]
- 35-40 °C; Aspergillus nidulans [Lee 1996]
- 36-38 °C (optimal assay temperature of in vitro reconstituted enzyme in the absence of ribosomal protein L7Ae); Methanococcus maripaludis [Cho 2010]
- 37 °C; Dictyostelium discoideum, Homo sapiens [Stathopoulos 1995, Vourekas 2009]
- 37 °C (assay at); Escherichia coli, Bacillus subtilis, Spinacia oleracea, Dictyostelium discoideum, Ostreococcus tauri, Pyrococcus furiosus, Homo sapiens, Solanum tuberosum, Aquifex aeolicus, Triticum aestivum, Arabidopsis thaliana, Saccharomyces cerevisiae, Pyrococcus horikoshii [Ando 2002, Ando 2003, Hansen 2001, Thomas 2000a, Zahler 2003, Stamatopoulou 2010, Lai 2011, Sinapah 2011, Reiner 2011, Koutmou 2011, Yandek 2013, Singh 2013, Bai 2012, Goessringer 2012, Krehan 2012, Zeng 2012, Howard 2013, Jiang 2012, Kouzuma 2003, Walczyk 2016a]
- 37-55 °C (assay at); Escherichia coli [Goessringer 2012]
- 48-50 °C (optimal assay temperature of in vitro reconstituted enzyme in the presence of ribosomal protein L7Ae); Methanococcus maripaludis [Cho 2010]
- 50 °C; Escherichia coli, Pyrococcus horikoshii, Thermotoga maritima [Honda 2010, Paul 2001b]
- 50 °C (about, recombinant holoenzyme); Thermotoga maritima [Paul 2001a]
- 50 °C (assay at); Escherichia coli [Christian 2002a]
- 55 °C (assay at); Pyrobaculum aerophilum, Thermus thermophilus, Methanothermobacter thermautotrophicus, Pyrococcus furiosus, Methanocaldococcus jannaschii [Lai 2010b, Goessringer 2012, Chen 2010]
- 60 °C (3 M NH4Cl); Thermus aquaticus, Escherichia coli, Thermotoga neapolitana, Thermotoga maritima, Deinococcus radiodurans [Brown 1993]
- 65-70 °C (wild-type enzyme); Pyrococcus horikoshii [Hara 2011]
- 70 °C (the protein subunit Ph1496p elevates the optimum temperature from 55°C (for reconstituted enzyme particles composed of RNase P RNA and four proteins: Ph1481p, Ph1601p, Ph1771p, and Ph1877p) to 70°C which is the temperature optimum of the authentic RNase P from pyrococcus horikoshii AT3); Pyrococcus horikoshii [Fukuhara 2006]
- 77 °C (The temperature optimum for the reaction is 77 °C, reflecting the thermophilic character of the organism); Saccharolobus solfataricus [Darr 1990]
- 80 °C (about); Methanothermobacter thermautotrophicus, Methanocaldococcus jannaschii [Andrews 2001]

Temperature range:
- no activity at 65°C and above, recombinant holoenzyme; Thermotoga maritima [Paul 2001a]
- 25-42 °C (25°C: about 60% of maximal activity, 42°C: about 25% of maximal activity); Dictyostelium discoideum [Stathopoulos 1995]
- 25-45 °C (25°C: about 90% of maximal activity, 45°C: about 65% of maximal activity); Mycobacterium tuberculosis [Singh 2016]
- 40-55 °C (40°C: about 45% of maximal activity, 55°C: about 25% of maximal activity); Thermotoga maritima [Paul 2001b]
- 65 °C (no activity at 65°C or above); Thermotoga maritima [Paul 2001b]
- 70-80 °C (and above, 50% activity at about 70°C); Methanocaldococcus jannaschii [Andrews 2001]

pI:
- 4.6-4.7 (protein subunit Rpp20); Homo sapiens [Jarrous 2002]
- 4.6-4.7 (protein subunit Rpp30); Homo sapiens [Jarrous 2002]
- 4.6-4.7 (protein subunits Pop1p, Pop3p, Pop4p, Pop6p, Pop7p, Rpp1p, and Rpr2p); Saccharomyces cerevisiae [Xiao 2002, Xiao 2001]
- 4.9 (protein subunit Pop8p); Saccharomyces cerevisiae [Xiao 2002, Xiao 2001]
- 4.9 (protein subunit Rpp40); Homo sapiens [Jarrous 2002]
- 5; Chlamydomonas reinhardtii [Bonnard 2016]
- 5.5 (protein subunit Rpp25); Homo sapiens [Jarrous 2002]
- 5.5 (protein subunit Rpp29); Homo sapiens [Jarrous 2002]
- 5.5 (protein subunits Pop1, Rpp21 and Rpp38); Homo sapiens [Jarrous 2002]
- 6.9 (protein subunit Pop5); Homo sapiens [Jarrous 2002]
- 6.9 (protein subunit Pop5p); Saccharomyces cerevisiae [Xiao 2002, Xiao 2001]
- 6.9 (protein subunit Rpp14); Homo sapiens [Jarrous 2002]

Thermal stability:
- circular dichroism thermal denaturation studies of P protein (noncatalytic component of ribonuclease P) in the presence of stabilizing solute (osmolyte or ligand) to obtain a thermodynamic description of temperature-induced unfolding of the ligand-folded and trimethylamine N-oxide-folded conformations of P protein; Bacillus subtilis [Henkels 2005]
- mutations which affect either the protein or RNA component of RNase P can confer thermal sensitivity on the enzyme both in vivo and in vitro. The protein component of RNase P from ts241 and the RNA component of RNase P from ts709, respectively, account for the thermal sensitivity of the RNase P from the two strains; Escherichia coli [Kole 1980]
- ribosomal protein L7Ae increases the thermostability of the RNase P holoenzyme, the secondary structure is not different from that of the wild type enzyme; Methanococcus maripaludis [Cho 2010]
- 67 °C (Tm-value of the protein component); Bacillus subtilis [Niranjanakumari 1998]
- 999 °C (thermostable); Aquifex aeolicus [Marszalkowski 2008]

Stability:
- Ca2+, Sr2+ and Mg2+ maintain the structure of the enzyme in solution; Escherichia coli [Altman 1989a, Cech 1986]
- complete inactivation by proteases subtilisin BPN', proteinase K, and pronase; Gallus gallus [Bowman 1980]
- resistant to rigorous treatments with nucleases; Homo sapiens [Rossmanith 1998]
- spermidine and spermine maintain the structure of the enzyme in solution; Escherichia coli [Altman 1989a, Cech 1986]

Storage:
- -70°C, 50 mM Tris /HCl pH 7.5, 100 mM NH4Cl, 5 mm MgCl2, 2.5 mM EGTA, and 0.5 U RNasin, few weeks, the enzyme activity remains stable; Homo sapiens [Vourekas 2009]
- 4°C, 10 mM Tris-HCl buffer, pH 7.4, 100 mM NaCl, 50 mM KCl, 2 mM DTT, 0.1 mM Na EDTA and 0.1 mM PMSF, several weeks; Saccharomyces cerevisiae [Perederina 2010]

Crystal structure:
- 10 mg/ml purified recombinant selenomethionine labeled protein subunit Ph1877p, vapour diffusion against 22.5% PEG 6000 and 0.1 M HEPES, pH 7.5, hanging drop method, crystals are suspended on a loop in a thin liquid film of stabilizing solution and frozen directly for X-ray diffraction structure determination and analysis at 1.8 A resolution; Pyrococcus horikoshii [Takagi 2004]
- 3 possible RNA-binding motifs, including a putative single-stranded RNA-binding cleft formed by an alpha-helix and a four-stranded beta-sheet, derived from crystal structure and NMR study; Staphylococcus aureus [Kurz 2000]
- complex including a circularly permuted 46-nucleotide-long P3 domain of the RNA component of ribonuclease MRP and selenomethionine derivatives of the shared ribonuclease P/MRP protein components Pop6 and Pop7, using the sitting-drop vapour-diffusion method. The crystals belong to space group P4222 with unit-cell parameters a = b = 127.2, c = 76.8 A , alpha = beta = gamma = 90° and diffract to 3.25 A resolution. The terminal part of the proximal helical stem of the P3 domain is not involved in interactions with Pop6-Pop7; Saccharomyces cerevisiae [Perederina 2010]
- crystal structure; Bacillus subtilis [Christian 2002b]
- crystal structure analysis of PRORP enzyme in complex with tRNA; Ostreococcus tauri, Arabidopsis thaliana [Howard 2013]
- crystal structure analysis of RNase P enzyme in complex with tRNA, PDB ID 3Q1R; Thermotoga maritima [Howard 2013]
- crystal structure of the RNA component of ribonuclease P at 3.85 A resolution; Thermotoga maritima [Torres-Larios 2005]
- crystallization of the S domain of the RNA subunit, X-ray diffraction structure determination and analysis at 3.15 A resolution, structure modeling; Bacillus subtilis [Krasilnikov 2003]
- crystallographic structure of the S-domain of the enzyme RNA subunit; Bacillus subtilis [Harris 2003]
- full-length RNase P RNA of type A, to 3.85 A resolution. Various coaxially stacked helices, held together by tertiary contacts, form the 3-D core that can be viewed as two single helix-thick tiers. Layer 1 encompasses both the substrate-binding regions and the putative catalytic center. Layer 2 serves as the platform for the larger layer 1 and contributes to the overall stability through tertiary interactions between the P8/P9 helical stack and the tetraloops L14 and L18. P8/P9 acts as a brace that brings together distal helices in the S (P13/P14 stack) and C domains (P18). The precise orientation of the S and C domains, facilitated by layer 2, underlies the exquisite inter-domain cooperation in substrate binding and catalysis; Thermotoga maritima [McClain 2010a]
- full-length RNase P RNA of type B, to 3.3 A resolution; Geobacillus stearothermophilus [McClain 2010a]
- hanging drop vapor diffusion method, crystal structure is determined at 1.7 A resolution using X-ray diffraction methods, crystals formed in space group P2(1)2(1)2(1); Archaeoglobus fulgidus [Sidote 2004]
- hanging drop vapor diffusion, structure of Pfu Pop5, an archaeal RNase P protein. Crystals of Pfu Pop5 belong to the P4(1)2(1)2 space group and have five monomers in the asymmetric unit; Pyrococcus furiosus [Wilson 2006]
- hanging drop vapor diffusion, structure of protein Ph1481p (subunit of RNase P) in complex with protein Ph1877p (subunit of RNase P), 2.0 A resolution; Pyrococcus horikoshii [Kawano 2006]
- PhoRpp21 and PhoRpp29, hanging drop vapour diffusion method. using 50 mM Tris-HCl (pH 7.5) containing 50 mM sodium chloride, 200 mM potassium nitrate, and 20% w/v PEG 3350; Pyrococcus horikoshii [Honda 2008]
- structure of mutant ribunuclease P protein Ph1771p, which lacks the N-terminal 31 amino acids and contains a C93S mutation is determined at 2.0 A resolution, sitting drop vapor diffusion method; Pyrococcus horikoshii [Numata 2004]
- the P7DELTA RNA which is comprised of the independently folding catalytic domain of the RNase P RNA is crystallized by vapour diffusion method with 50 mM Na-cacodylate at pH 6.5, 100 mM KCL, 0.7-1.0 mM spermidine tetrachloride, and 21-23% 1,6-hexanediol; Geobacillus stearothermophilus [Kazantsev 2009]
- vapor diffusion against 0.2 M triammonium citrate, pH 7.0, 20% v/v polyethylene glycol 3350, 10 mM ZnCl2 and 10% v/v ethanol. Stucture of a ribonuclease P protein Ph1601p determined at 1.6 A resolution with the aid of anomalous signals from selenomethionines and zinc ion; Pyrococcus horikoshii [Kakuta 2005]
- vapor diffusion method, X-ray crystal structure of ribonuclease RNA solved to 3.3 A resolution; Geobacillus stearothermophilus [Kazantsev 2005]

Cloning:
- AtPRORP3 confers viability to Escherichia coli cells with a lethal knockdown of its endogenous RNA-based RNase P; Arabidopsis thaliana [Goessringer 2017]
- cDNAs of full-length Rpp20 and Rpp25 cloned into pCR4-TOPO. Full-length Rpp25 (encompassing residues 1-199) subcloned with an N-terminal hexahistidine tag into a pPROEX-HTb expression vector using Nco1/Not1 restriction sites. Full-length Rpp20 (residues 1-140) subcloned into a pET-30 expression vector. The pET-30 vector modified to bear a TEV cleavage site to remove the N-terminal hexahistidine tag. Mutant Rpp20(35-140) amplified from pET-30 Rpp20 to introduce 5' Asc1 and 3' Not1 sites and then ligated into a modified version of pET-15b vector with an Asc1 site inserted directly after the his tag. Fragments Rpp20, mutant Rpp20(16-140), mutant Rpp25(25-170) and co-expressed Rpp20/Rpp25 (in which Rpp20 bears the his tag) subcloned in pETDuet-1 vector with an N-terminal hexahistidine tag. Mutant Rpp25(25-170) also subcloned in a pCDFDuet-1 vector also with an N-terminal hexahistidine tag. Rpp25, Rpp20 (from pET-30 vector) and mutant Rpp20(35-140) expressed in Escherichia coli strain BL21(DE3)pLysS. All the other proteins subcloned into pETDuet-1 or pCDFDuet-1 vectors expressed in Escherichia coli KRX strain; Homo sapiens [Hands-Taylor 2010]
- chromosomal localization of genes encoding the RNase P subunits; Homo sapiens [Jarrous 2002]
- cloning of mutant enzyme in amphotropic packaging PA317 cells, heterologous expression of wild-type and mutant enzymes in human H9 cells; Escherichia coli [Zeng 2012]
- construction of a Bacillus subtilis mutant strain that conditionally expresses the RNase P protein under control of the xylose promoter (Pxyl); Bacillus subtilis [Goessringer 2006]
- DNA and amino acid sequence determination and analysis of two cDNAs encoding two putative protein subunits of potato ribonuclease P, StPop5 and StRpp25, subcloning in Escherichia coli strain M15, recombinant overexpression as His6-tagged proteins in Escherichia coli strain BL21(DE3); Solanum tuberosum [Singh 2013]
- DNA and amino acid sequence determination and analysis, in vitro transcription, and overexpression in Escherichia coli strain BL21(DE3); Ostreococcus tauri [Lai 2011]
- DNA sequence coding for mutants M1-C1 and M1-C2 cloned into vector pU6, which contains a GFP expression cassette, and placed under the control of the small nuclear U6 RNA promoter. DNA sequence for ribozyme M1-thymidine kinase, which is derived from V57 and targets the herpes simplex virus 1 thymidine kinase mRNA, also cloned into vector pU6. Transformed into Salmonella typhimurium aroA strain SL7207; synthetic construct [Bai 2010]
- Escherichia coli transformed with a plasmid expressing RNase P RNA; Escherichia coli [McClain 2010a]
- expressed in Escherichia coli Rosetta BL21(DE3) cells; Pyrococcus furiosus [Amero 2008]
- expressed in Escherichia coli strain JM109; Escherichia coli [Li 2009]
- expressed in Escherichia coli, TOPO-TA cloning vector, in vitro transcription; Plasmodium falciparum [Chakrabarti 2007]
- expression in Escherichia coli BL21; Chlamydomonas reinhardtii [Bonnard 2016]
- expression in Escherichia coli BL21(DE3); Acinetobacter baumannii [Davies-Sala 2018]
- expression in Escherichia coli. The enzyme rescues the growth of Escherichia coli and Saccharomyces cerevisiae strains with inactivations of their more complex and larger endogenous ribonucleoprotein RNase P; Aquifex aeolicus [Nickel 2017]
- expression in Escherichia coli. the protein is homologous to the human RNase P protein Rpp29, yeast RNase P protein Pop4, and an archaeal RNase P protein from Methanobacter thermoautotrophicus; Archaeoglobus fulgidus [Sidote 2003]
- expression of His-tagged enzyme, co-expression of C-terminally TAP-tagged RNaseP with C-terminally TAP-tagged yeast RNase MRP; Saccharomyces cerevisiae [Khanova 2012]
- expression of His-tagged protein subunits Rpp29, Rpp21, and RNA subunit H1 in Escherichia coli BL21(DE3); Homo sapiens [Mann 2003]
- expression of His-tagged subunits Rpp14, Rpp20, Rpp21, Rpp25, Rpp29, Rpp30, Rpp38, Rpp40, and hPop5 in Escherichia coli; Homo sapiens [Reiner 2011]
- expression of the protein and RNA components of mycobacterial RNase P in Escherichia coli; Mycobacterium tuberculosis [Singh 2016]
- expression of the protein subunit in Escherichia coli. The cloned protein is reconstituted with the RNA subunit transcribed in vitro; Thermotoga maritima [Paul 2001b]
- expression of wild-type and mutant enzymes in Escherichia coli; Escherichia coli [Zahler 2003]
- expression of wild-type and mutant external guide sequences in brief, amphotropic PA317 cells; Homo sapiens [Jiang 2012]
- expression of wild-type enzyme and protein subunit Rpp25 in Escherichia coli; Homo sapiens [Guerrier-Takada 2002]
- expression of wild-type enzyme by in vitro transcription, expression of His-tagged enzyme; Bacillus subtilis, Escherichia coli [Hansen 2001]
- full-length Pop6 and Pop7 coexpressed in Escherichia coli. Selenomethionine derivative of the Pop6-Pop7 heterodimer obtained using Escherichia coli strain BL21; Saccharomyces cerevisiae [Perederina 2010]
- gene At2g47290, DNA and amino acid sequence determination and analysis, AtPop1 mRNA is present in multiple splicing isoforms, possibly encoding several distinct proteins, splicing patterns of AtPop1 mRNAs, overview. Recombinant expression in Escherichia coli strain Rosetta (DE3)pLysS; Arabidopsis thaliana [Krehan 2012]
- gene for the protein moiety; Bacillus subtilis, Escherichia coli [Pace 1990, Vioque 1988, Niranjanakumari 1998]
- gene for the RNA component; Bacillus subtilis [Reich 1986]
- gene for the RNA subunit; Brevibacillus brevis, Geobacillus stearothermophilus, Priestia megaterium, Pseudomonas fluorescens [James 1988]

References:
[Altman 1989a] Altman, S. Ribonuclease P: an enzyme with a catalytic RNA subunit (1989), Adv. Enzymol. Relat. Areas Mol. Biol., 62, 1-36.
[Cech 1986] Cech, T.R.; Bass, B.L. Biological catalysis by RNA (1986), Annu. Rev. Biochem., 55, 599-629.
[Pace 1990] Pace, N.R.; Smith, D. Ribonuclease P: function and variation (1990), J. Biol. Chem., 265, 3587-3590.
[Vioque 1988] Vioque, A.; Arnez, J.; Altman, S. Protein-RNA interactions in the RNase P holoenzyme from Escherichia coli (1988), J. Mol. Biol., 202, 835-848.
[James 1988] James, B.D.; Olsen, G.J.; Liu, J.; Pace, N.R. The secondary structure of ribonuclease P RNA, the catalytic element of a ribonucleoprotein enzyme (1988), Cell, 52, 19-26.
[Reich 1986] Reich, C.; Gardiner, K.J.; Olsen, G.J.; Pace, B.; Marsh, T.L.; Pace, N.P. The RNA component of the Bacillus subtilis RNase P. Sequence, activity, and partial secondary structure (1986), J. Biol. Chem., 261, 7888-7893.
[Guerrier-Takada 1986] Guerrier-Takada, C.; Haydock, K.; Allen, L.; Altman, S. Metal ion requirements and other aspects of the reaction catalyzed by M1 RNA, the RNA subunit of ribonuclease P from Escherichia coli (1986), Biochemistry, 25, 1509-1515.
[Kole 1980] Kole, R.; Baer, M.F.; Stark, B.C.; Altman, S. E. coli RNAase P has a required RNA component in vivo (1980), Cell, 19, 881-887.
[Brown 1993] Brown, J.W.; Haas, E.S.; Pace, N.R. Characterization of ribonuclease P RNAs from thermophilic bacteria (1993), Nucleic Acids Res., 21, 671-679.
[Robertson 1972] Robertson, H.D.; Altman, S.; Smith, J.D. Purification and properties of a specific Escherichia coli ribonuclease which cleaves a tyrosine transfer ribonucleic acid precursor (1972), J. Biol. Chem., 247, 5243-5251.
[Koski 1976] Koski, R.A.; Bothwell, A.L.M.; Altman, S. Identification of a ribonuclease P-like activity from human KB cells (1976), Cell, 9, 101-116.
[Kline 1981] Kline, L.; Nishikawa, S.; Soel, D. Partial purification of RNase P from Schizosaccharomyces pombe (1981), J. Biol. Chem., 256, 5058-5063.
[Doersen 1985] Doersen, C.J.; Guerrier-Takada, C.; Altman, S.; Attardi, G. Characterization of an RNase P activity from HeLa cell mitochondria. Comparison with the cytosol RNase P activity (1985), J. Biol. Chem., 260, 5942-5949.
[Bowman 1980] Bowman, E.J.; Altman, S. Identification of ribonuclease P activity from chick embryos (1980), Biochim. Biophys. Acta, 613, 439-447.
[Niranjanakumari 1998] Niranjanakumari, S.; Kurz, J.C.; Fierke, C.A. Expression, purification and characterization of the recombinant ribonuclease P protein component from Bacillus subtilis (1998), Nucleic Acids Res., 26, 3090-3096.
[Lee 1996] Lee, Y.C.; Lee, B.J.; Hwang, D.S.; Kang, H.S. Purification and characterization of mitochondrial ribonuclease P from Aspergillus nidulans (1996), Eur. J. Biochem., 235, 289-296.
[Stathopoulos 1995] Stathopoulos, C.; Kalpaxis, D.L.; Drainas, D. Partial purification and characterization of RNase P from Dictyostelium discoideum (1995), Eur. J. Biochem., 228, 976-980.
[Rossmanith 1998] Rossmanith, W.; Karwan, R.M. Characterization of human mitochondrial RNase P: novel aspects in tRNA processing (1998), Biochem. Biophys. Res. Commun., 247, 234-241.
[Xiao 2002] Xiao, S.; Scott, F.; Fierke, C.A.; Engelke, D.R. Eukaryotic ribonuclease P: a plurality of ribonucleoprotein enzymes (2002), Annu. Rev. Biochem., 71, 165-189.
[Takagi 2004] Takagi, H.; Watanabe, M.; Kakuta, Y.; Kamachi, R.; Numata, T.; Tanaka, I.; Kimura, M. Crystal structure of the ribonuclease P protein Ph1877p from hyperthermophilic archaeon Pyrococcus horikoshii OT3 (2004), Biochem. Biophys. Res. Commun., 319, 787-794.
[Andrews 2001] Andrews, A.J.; Hall, T.A.; Brown, J.W. Characterization of RNase P holoenzymes from Methanococcus jannaschii and Methanothermobacter thermoautotrophicus (2001), Biol. Chem., 382, 1171-1177.
[Ando 2002] Ando, T.; Tanaka, T.; Hori, Y.; Kikuchi, Y. Kinetics of hyperprocessing reaction of human tyrosine tRNA by ribonuclease P ribozyme from Escherichia coli (2002), Biosci. Biotechnol. Biochem., 66, 1967-1971.
[Ando 2003] Ando, T.; Tanaka, T.; Kikuchi, Y. Comparative analyses of hairpin substrate recognition by Escherichia coli and Bacillus subtilis ribonuclease P ribozymes (2003), Biosci. Biotechnol. Biochem., 67, 1825-1827.
[Kurz 2000] Kurz, J.C.; Fierke, C.A. Ribonuclease P: a ribonucleoprotein enzyme (2000), Curr. Opin. Chem. Biol., 4, 553-558.
[Harris 2003] Harris, M.E.; Christian, E.L. Recent insights into the structure and function of the ribonucleoprotein enzyme ribonuclease P (2003), Curr. Opin. Struct. Biol., 13, 325-333.
[Christian 2002a] Christian, E.L.; Kaye, N.M.; Harris, M.E. Evidence for a polynuclear metal ion binding site in the catalytic domain of ribonuclease P RNA (2002), EMBO J., 21, 2253-2262.
[Xiao 2001] Xiao, S.; Houser-Scott, F.; Engelke, D.R. Eukaryotic ribonuclease P: increased complexity to cope with the nuclear pre-tRNA pathway (2001), J. Cell. Physiol., 187, 11-20.
[Christian 2002b] Christian, E.L.; Zahler, N.H.; Kaye, N.M.; Harris, M.E. Analysis of substrate recognition by the ribonucleoprotein endonuclease RNase P (2002), Methods, 28, 307-322.
[Salavati 2001] Salavati, R.; Panigrahi, A.K.; Stuart, K.D. Mitochondrial ribonuclease P activity of Trypanosoma brucei (2001), Mol. Biochem. Parasitol., 115, 109-117.
[Mann 2003] Mann, H.; Ben-asouli, Y.; Schein, A.; Moussa, S.; Jarrous, N. Eukaryotic RNase P: role of RNA and protein subunits of a primordial catalytic ribonucleoprotein in RNA-based catalysis (2003), Mol. Cell, 12, 925-935.
[Hansen 2001] Hansen, A.; Pfeiffer, T.; Zuleeg, T.; Limmer, S.; Ciesiolka, J.; Feltens, R.; Hartmann, R.K. Exploring the minimal substrate requirements for trans-cleavage by RNase P holoenzymes from Escherichia coli and Bacillus subtilis (2001), Mol. Microbiol., 41, 131-143.
[Krasilnikov 2003] Krasilnikov, A.S.; Yang, X.; Pan, T.; Mondragon, A. Crystal structure of the specificity domain of ribonuclease P (2003), Nature, 421, 760-764.
[Paul 2001a] Paul, R.; Lazarev, D.; Altman, S. Characterization of RNase P from Thermotoga maritima (2001), Nucleic Acids Res., 29, 880-885.
[Thomas 2000a] Thomas, B.C.; Li, X.; Gegenheimer, P. Chloroplast ribonuclease P does not utilize the ribozyme-type pre-tRNA cleavage mechanism (2000), RNA, 6, 545-553.
[Thomas 2000b] Thomas, B.C.; Chamberlain, J.; Engelke, D.R.; Gegenheimer, P. Evidence for an RNA-based catalytic mechanism in eukaryotic nuclear ribonuclease P (2000), RNA, 6, 554-562.
[Jarrous 2002] Jarrous, N. Human ribonuclease P: subunits, function, and intranuclear localization (2002), RNA, 8, 1-7.
[Guerrier-Takada 2002] Guerrier-Takada, C.; Eder, P.S.; Gopalan, V.; Altman, S. Purification and characterization of Rpp25, an RNA-binding protein subunit of human ribonuclease P (2002), RNA, 8, 290-295.
[Zahler 2003] Zahler, N.H.; Christian, E.L.; Harris, M.E. Recognition of the 5' leader of pre-tRNA substrates by the active site of ribonuclease P (2003), RNA, 9, 734-745.
[Fukuhara 2006] Fukuhara, H.; Kifusa, M.; Watanabe, M.; Terada, A.; Honda, T.; Numata, T.; Kakuta, Y.; Kimura, M. A fifth protein subunit Ph1496p elevates the optimum temperature for the ribonuclease P activity from Pyrococcus horikoshii OT3 (2006), Biochem. Biophys. Res. Commun., 343, 956-964.
[Kakuta 2005] Kakuta, Y.; Ishimatsu, I.; Numata, T.; Kimura, K.; Yao, M.; Tanaka, I.; Kimura, M. Crystal structure of a ribonuclease P protein Ph1601p from Pyrococcus horikoshii OT3: an archaeal homologue of human nuclear ribonuclease P protein Rpp21 (2005), Biochemistry, 44, 12086-12093.
[Henkels 2005] Henkels, C.H.; Oas, T.G. Thermodynamic characterization of the osmolyte- and ligand-folded states of Bacillus subtilis ribonuclease P protein (2005), Biochemistry, 44, 13014-13026.
[Kawano 2006] Kawano, S.; Nakashima, T.; Kakuta, Y.; Tanaka, I.; Kimura, M. Crystal structure of protein Ph1481p in complex with protein Ph1877p of archaeal RNase P from Pyrococcus horikoshii OT3: implication of dimer formation of the holoenzyme (2006), J. Mol. Biol., 357, 583-591.
[Torres-Larios 2005] Torres-Larios, A.; Swinger, K.K.; Krasilnikov, A.S.; Pan, T.; Mondragon, A. Crystal structure of the RNA component of bacterial ribonuclease P (2005), Nature, 437, 584-587.
[Kazantsev 2005] Kazantsev, A.V.; Krivenko, A.A.; Harrington, D.J.; Holbrook, S.R.; Adams, P.D.; Pace, N.R. Crystal structure of a bacterial ribonuclease P RNA (2005), Proc. Natl. Acad. Sci. USA, 102, 13392-13397.
[Wilson 2006] Wilson, R.C.; Bohlen, C.J.; Foster, M.P.; Bell, C.E. Structure of Pfu Pop5, an archaeal RNase P protein (2006), Proc. Natl. Acad. Sci. USA, 103, 873-878.
[Numata 2004] Numata, T.; Ishimatsu, I.; Kakuta, Y.; Tanaka, I.; Kimura, M. Crystal structure of archaeal ribonuclease P protein Ph1771p from Pyrococcus horikoshii OT3: an archaeal homolog of eukaryotic ribonuclease P protein Rpp29 (2004), RNA, 10, 1423-1432.
[Marszalkowski 2008] Marszalkowski, M.; Willkomm, D.K.; Hartmann, R.K. 5-End maturation of tRNA in Aquifex aeolicus (2008), Biol. Chem., 389, 395 - 403.
[Goessringer 2006] Goessringer, M.; Kretschmer-Kazemi Far, R.; Hartmann, R.K. Analysis of RNase P protein (rnpA) expression in Bacillus subtilis utilizing strains with suppressible rnpA expression (2006), J. Bacteriol., 188, 6816-6823.
[Darr 1990] Darr, S.C.; Pace, B.; Pace, N.R. Characterization of ribonuclease P from the archaebacterium Sulfolobus solfataricus. (1990), J. Biol. Chem., 265, 12927-12932.
[Chakrabarti 2007] Chakrabarti, K.; Pearson, M.; Grate, L.; Sterne-Weiler, T.; Deans, J.; Donohue, J.P.; Ares, M. Structural RNAs of known and unknown function identified in malaria parasites by comparative genomics and RNA analysis (2007), RNA, 13, 1923-1939.
[Amero 2008] Amero, C.D.; Boomershine, W.P.; Xu, Y.; Foster, M. Solution structure of Pyrococcus furiosus RPP21, a component of the archaeal RNase P holoenzyme, and interactions with its RPP29 protein partner (2008), Biochemistry, 47, 11704-11710.
[Vourekas 2009] Vourekas, A.; Vryzaki, E.; Toumpeki, C.; Stamatopoulou, V.; Monastirli, A.; Tsambaos, D.; Drainas, D. Partial purification and characterization of RNase P from human peripheral lymphocytes (2009), Exp. Dermatol., 18, 130-133.
[Honda 2008] Honda, T.; Kakuta, Y.; Kimura, K.; Saho, J.; Kimura, M. Structure of an archaeal homolog of the human protein complex Rpp21-Rpp29 that is a key core component for the assembly of active ribonuclease P (2008), J. Mol. Biol., 384, 652-662.
[Li 2009] Li, D.; Willkomm, D.K.; Hartmann, R.K. Minor changes largely restore catalytic activity of archaeal RNase P RNA from Methanothermobacter thermoautotrophicus (2009), Nucleic Acids Res., 37, 231-242.
[Kazantsev 2009] Kazantsev, A.V.; Krivenko, A.A.; Pace, N.R. Mapping metal-binding sites in the catalytic domain of bacterial RNase P RNA (2009), RNA, 15, 266-276.
[Perederina 2010] Perederina, A.; Esakova, O.; Quan, C.; Khanova, E.; Krasilnikov, A.S. Crystallization and preliminary X-ray diffraction analysis of the P3 RNA domain of yeast ribonuclease MRP in a complex with RNase P/MRP protein components Pop6 and Pop7 (2010), Acta Crystallogr. Sect. F, 66, 76-80.
[Honda 2010] Honda, T.; Hara, T.; Nan, J.; Zhang, X.; Kimura, M. Archaeal homologs of human RNase P protein pairs Pop5 with Rpp30 and Rpp21 with Rpp29 work on distinct functional domains of the RNA subunit (2010), Biosci. Biotechnol. Biochem., 74, 266-273.
[McClain 2010a] McClain, W.H.; Lai, L.B.; Gopalan, V. Trials, travails and triumphs: an account of RNA catalysis in RNase P (2010), J. Mol. Biol., 397, 627-646.
[Hands-Taylor 2010] Hands-Taylor, K.L.; Martino, L.; Tata, R.; Babon, J.J.; Bui, T.T.; Drake, A.F.; Beavil, R.L.; Pruijn, G.J.; Brown, P.R.; Conte, M.R. Heterodimerization of the human RNase P/MRP subunits Rpp20 and Rpp25 is a prerequisite for interaction with the P3 arm of RNase MRP RNA (2010), Nucleic Acids Res., 38, 4052-4066.
[Bai 2010] Bai, Y.; Li, H.; Vu, G.P.; Gong, H.; Umamoto, S.; Zhou, T.; Lu, S.; Liu, F. Salmonella-mediated delivery of RNase P-based ribozymes for inhibition of viral gene expression and replication in human cells (2010), Proc. Natl. Acad. Sci. USA, 107, 7269-7274.
[Stamatopoulou 2010] Stamatopoulou, V.; Toumpeki, C.; Tzakos, A.; Vourekas, A.; Drainas, D. Domain architecture of the DRpp29 protein and its interaction with the RNA subunit of Dictyostelium discoideum RNase P (2010), Biochemistry, 49, 10714-10727.
[Hara 2011] Hara, T.; Terada, A.; Yamaguchi, H.; Nakashima, T.; Kakuta, Y.; Kimura, M. The contribution of peripheral stem-loops to the catalytic activity of archaeal RNase P RNA from Pyrococcus horikoshii OT3 (2011), Biosci. Biotechnol. Biochem., 75, 816-819.
[Lai 2011] Lai, L.B.; Bernal-Bayard, P.; Mohannath, G.; Lai, S.M.; Gopalan, V.; Vioque, A. A functional RNase P protein subunit of bacterial origin in some eukaryotes (2011), Mol. Genet. Genomics, 286, 359-369.
[Sinapah 2011] Sinapah, S.; Wu, S.; Chen, Y.; Pettersson, B.M.; Gopalan, V.; Kirsebom, L.A. Cleavage of model substrates by archaeal RNase P: role of protein cofactors in cleavage-site selection (2011), Nucleic Acids Res., 39, 1105-1116.
[Reiner 2011] Reiner, R.; Alfiya-Mor, N.; Berrebi-Demma, M.; Wesolowski, D.; Altman, S.; Jarrous, N. RNA binding properties of conserved protein subunits of human RNase P (2011), Nucleic Acids Res., 39, 5704-5714.
[Koutmou 2011] Koutmou, K.S.; Day-Storms, J.J.; Fierke, C.A. The RNR motif of B. subtilis RNase P protein interacts with both PRNA and pre-tRNA to stabilize an active conformer (2011), RNA, 17, 1225-1235.
[Sidote 2003] Sidote, D.J.; Hoffman, D.W. NMR structure of an archaeal homologue of ribonuclease P protein Rpp29 (2003), Biochemistry, 42, 13541-13550.
[Sidote 2004] Sidote, D.J.; Heideker, J.; Hoffman, D.W. Crystal structure of archaeal ribonuclease P protein aRpp29 from Archaeoglobus fulgidus (2004), Biochemistry, 43, 14128-14138.
[Cho 2010] Cho, I.M.; Lai, L.B.; Susanti, D.; Mukhopadhyay, B.; Gopalan, V. Ribosomal protein L7Ae is a subunit of archaeal RNase P (2010), Proc. Natl. Acad. Sci. USA, 107, 14573-14578.
[Lai 2010b] Lai, L.B.; Chan, P.P.; Cozen, A.E.; Bernick, D.L.; Brown, J.W.; Gopalan, V.; Lowe, T.M. Discovery of a minimal form of RNase P in Pyrobaculum (2010), Proc. Natl. Acad. Sci. USA, 107, 22493-2298.
[Yandek 2013] Yandek, L.E.; Lin, H.C.; Harris, M.E. Alternative substrate kinetics of Escherichia coli ribonuclease P: determination of relative rate constants by internal competition (2013), J. Biol. Chem., 288, 8342-8354.
[Singh 2013] Singh, A.; Chand, D.; Pattanayak, D. Purification and characterization of potato ribonuclease P (2013), J. Plant Biochem. Biotechnol., 22, 425-433.
[Bai 2012] Bai, Y.; Sunkara, N.; Liu, F. Targeting mRNAs by engineered sequence-specific RNase P ribozymes (2012), Methods Mol. Biol., 848, 357-368.
[Goessringer 2012] Goessringer, M.; Helmecke, D.; Hartmann, R.K. Characterization of RNase P RNA activity (2012), Methods Mol. Biol., 848, 61-72.
[Gobert 2013] Gobert, A.; Pinker, F.; Fuchsbauer, O.; Gutmann, B.; Boutin, R.; Roblin, P.; Sauter, C.; Giege, P. Structural insights into protein-only RNase P complexed with tRNA (2013), Nat. Commun., 4, 1353-1360.
[Chen 2010] Chen, W.Y.; Pulukkunat, D.K.; Cho, I.M.; Tsai, H.Y.; Gopalan, V. Dissecting functional cooperation among protein subunits in archaeal RNase P, a catalytic ribonucleoprotein complex (2010), Nucleic Acids Res., 38, 8316-8327.
[Krehan 2012] Krehan, M.; Heubeck, C.; Menzel, N.; Seibel, P.; Schoen, A. RNase MRP RNA and RNase P activity in plants are associated with a Pop1p containing complex (2012), Nucleic Acids Res., 40, 7956-7966.
[Lai 2014] Lai, S.M.; Lai, L.B.; Foster, M.P.; Gopalan, V. The L7Ae protein binds to two kink-turns in the Pyrococcus furiosus RNase P RNA (2014), Nucleic Acids Res., 42, 13328-13338.
[Zeng 2012] Zeng, W.; Chen, Y.C.; Bai, Y.; Trang, P.; Vu, G.P.; Lu, S.; Wu, J.; Liu, F. Effective inhibition of human immunodeficiency virus 1 replication by engineered RNase P ribozyme (2012), PLoS ONE, 7, e51855.
[Howard 2013] Howard, M.J.; Liu, X.; Lim, W.H.; Klemm, B.P.; Fierke, C.A.; Koutmos, M.; Engelke, D.R. RNase P enzymes: divergent scaffolds for a conserved biological reaction (2013), RNA Biol., 10, 909-914.
[Jiang 2012] Jiang, X.; Chen, Y.C.; Gong, H.; Trang, P.; Lu, S.; Liu, F. Ribonuclease P-mediated inhibition of human cytomegalovirus gene expression and replication induced by engineered external guide sequences (2012), RNA Biol., 9, 1186-1195.
[Khanova 2012] Khanova, E.; Esakova, O.; Perederina, A.; Berezin, I.; Krasilnikov, A.S. Structural organizations of yeast RNase P and RNase MRP holoenzymes as revealed by UV-crosslinking studies of RNA-protein interactions (2012), RNA, 18, 720-728.
[Kouzuma 2003] Kouzuma, Y.; Mizoguchi, M.; Takagi, H.; Fukuhara, H.; Tsukamoto, M.; Numata, T.; Kimura, M. Reconstitution of archaeal ribonuclease P from RNA and four protein components (2003), Biochem. Biophys. Res. Commun., 306, 666-673 .
[Gao 2017] Gao, X.; Oshima, K.; Ueda, T.; Nakashima, T.; Kimura, M. A three-dimensional model of RNase P in the hyperthermophilic archaeon Pyrococcus horikoshii OT3 (2017), Biochem. Biophys. Res. Commun., 493, 1063-1068 .
[Paul 2001b] Paul, R.; Lazarevand, D.; Altman, S. Characterization of RNase P from Thermotoga maritima (2001), Nucleic Acids Res., 29, 880-885 .
[Davies-Sala 2018] Davies-Sala, C.; Jani, S.; Zorreguieta, A.; Tolmasky, M.E. Identification of the Acinetobacter baumannii ribonuclease P catalytic subunit cleavage of a target mRNA in the presence of an external guide sequence (2018), Front. Microbiol., 9, 2408 .
[Singh 2016] Singh, A.; Ramteke, A.K.; Afroz, T.; Batra, J.K. Insight into the role of histidine in RNR motif of protein component of RNase P of M. tuberculosis in catalysis (2016), IUBMB Life, 68, 178-189 .
[Walczyk 2016a] Walczyk, D.; Goessringer, M.; Rossmanith, W.; Zatsepin, T.S.; Oretskaya, T.S.; Hartmann, R.K. Analysis of the cleavage mechanism by protein-only RNase P using precursor tRNA substrates with modifications at the cleavage site (2016), J. Mol. Biol., 428, 4917-4928 .
[Goessringer 2017] Goessringer, M.; Lechner, M.; Brillante, N.; Weber, C.; Rossmanith, W.; Hartmann, R.K. Protein-only RNase P function in Escherichia coli viability, processing defects and differences between PRORP isoenzymes (2017), Nucleic Acids Res., 45, 7441-7454 .
[Bonnard 2016] Bonnard, G.; Gobert, A.; Arrive, M.; Pinker, F.; Salinas-Giege, T.; Giege, P. Transfer RNA maturation in Chlamydomonas mitochondria, chloroplast and the nucleus by a single RNase P protein (2016), Plant J., 87, 270-280 .
[Nickel 2017] Nickel, A.I.; Waeber, N.B.; Goessringer, M.; Lechner, M.; Linne, U.; Toth, U.; Rossmanith, W.; Hartmann, R.K. Minimal and RNA-free RNase P in Aquifex aeolicus (2017), Proc. Natl. Acad. Sci. USA, 114, 11121-11126 .